Organism: Mycobacterium bovis (strain BCG / Pasteur 1173P2)

Sub-pathway: isopentenyl diphosphate from 1-deoxy-D-xylulose 5-phosphate
Step 1 of 6: 1-deoxy-D-xylulose 5-phosphate reductoisomerase, gene dxr (BCG_2892c), UniProt A1KML5, EC 1.1.1.267
  1-deoxy-D-xylulose 5-phosphate + NADPH + H(+) => 2-C-methyl-D-erythritol 4-phosphate + NADP(+) [RHEA:13717]
  Cofactors: Mg(2+), Mn(2+)
  Function: Catalyzes the NADPH-dependent rearrangement and reduction of 1-deoxy-D-xylulose-5-phosphate (DXP) to 2-C-methyl-D-erythritol 4-phosphate (MEP).
  Evidence for the pathway: by sequence model
Step 2 of 6: 2-C-methyl-D-erythritol 4-phosphate cytidylyltransferase, gene ispD (BCG_3647c), UniProt A1KPR8, EC 2.7.7.60
  2-C-methyl-D-erythritol 4-phosphate + CTP + H(+) = 4-CDP-2-C-methyl-D-erythritol + diphosphate [RHEA:13429]
  Evidence for the pathway: by sequence model
Step 3 of 6: 4-diphosphocytidyl-2-C-methyl-D-erythritol kinase, gene ispE (BCG_1068), UniProt A1KHE9, EC 2.7.1.148
  4-CDP-2-C-methyl-D-erythritol + ATP = 4-CDP-2-C-methyl-D-erythritol 2-phosphate + ADP + H(+) [RHEA:18437]
  Evidence for the pathway: by sequence model
Step 4 of 6: 2-C-methyl-D-erythritol 2,4-cyclodiphosphate synthase, gene ispF (BCG_3646c), UniProt A1KPR7, EC 4.6.1.12
  4-CDP-2-C-methyl-D-erythritol 2-phosphate = 2-C-methyl-D-erythritol 2,4-cyclic diphosphate + CMP [RHEA:23864]
  Cofactors: a divalent metal cation
  Function: Involved in the biosynthesis of isopentenyl diphosphate (IPP) and dimethylallyl diphosphate (DMAPP), two major building blocks of isoprenoid compounds. Catalyzes the conversion of 4-diphosphocytidyl-2-C-methyl-D-erythritol 2-phosphate (CDP-ME2P) to 2-C-methyl-D-erythritol 2,4-cyclodiphosphate (ME-CPP) with a corresponding release of cytidine 5-monophosphate (CMP).
  Evidence for the pathway: by sequence model
Step 5 of 6: 4-hydroxy-3-methylbut-2-en-1-yl diphosphate synthase (flavodoxin), gene ispG (BCG_2890c), UniProt A1KML3, EC 1.17.7.3
  (2E)-4-hydroxy-3-methylbut-2-enyl diphosphate + oxidized [flavodoxin] + H2O + 2 H(+) = 2-C-methyl-D-erythritol 2,4-cyclic diphosphate + reduced [flavodoxin] [RHEA:43604]
  Cofactors: [4Fe-4S] cluster
  Function: Converts 2C-methyl-D-erythritol 2,4-cyclodiphosphate (ME-2,4cPP) into 1-hydroxy-2-methyl-2-(E)-butenyl 4-diphosphate.
  Evidence for the pathway: by sequence model

Pathway: isopentenyl diphosphate biosynthesis via DXP pathway (isoprenoid biosynthesis) in Mycobacterium bovis (strain BCG / Pasteur 1173P2).
